Bifunctional glutamate/proline--tRNA ligase (EPRS, UniProt P07814)

Organism: Homo sapiens
EC: 6.1.1.17; 6.1.1.15
Copies in the complex: 2

Reactions catalysed
Adenosine triphosphate + L-Glutamic acid + tRNA(Glu) <=> Adenosine monophosphate + Pyrophosphate + L-Glutamyl-tRNA(Glu)
Adenosine triphosphate + L-Proline + tRNA(Pro) => L-Prolyl-tRNA(Pro) + Adenosine monophosphate + Pyrophosphate

Function
Catalyzes the attachment of the cognate amino acid to the corresponding tRNA in a two-step reaction: the amino acid is first activated by ATP to form a covalent intermediate with AMP and is then transferred to the acceptor end of the cognate tRNA. Component of the GAIT (gamma interferon-activated inhibitor of translation) complex which mediates interferon-gamma-induced transcript-selective translation inhibition in inflammation processes. Upon interferon-gamma activation and subsequent phosphorylation dissociates from the multisynthetase complex and assembles into the GAIT complex which binds to stem loop-containing GAIT elements in the 3'-UTR of diverse inflammatory mRNAs (such as ceruplasmin) and suppresses their translation.